Pathway: D-alanine biosynthesis
Organism: Hahella chejuensis (strain KCTC 2396)

Class: Amino-acid biosynthesis

Sub-pathway: D-alanine from L-alanine
Step 1 of 1: Alanine racemase, gene alr (HCH_01715), UniProt Q2SLB1, EC 5.1.1.1
  L-alanine = D-alanine [RHEA:20249]
  Cofactors: pyridoxal 5'-phosphate
  Evidence for the pathway: by sequence model
